Pathway figure: Interleukin (IL)-10/11/tumor necrosis factor (TNF) and transforming growth factor (TGF) pro-inflammatory cytokines play a role in breast cancer in postmenopausal women and senescence cells, as shown in the illustration
Paper: Age-related and postmenopausal breast cancer progression and treatment management: The significance of pro-inflammatory cytokines and CXC chemokines. Amin Ullah, et al. Genes Dis. 2025 Sep;12(5). PMC12205809, F4
Possible Homo sapiens genes, matched automatically to the figure's text: STAT3, TNF, IL11RA, SP1, SDC1

Caption: Interleukin (IL)-10/11/tumor necrosis factor (TNF) and transforming growth factor (TGF) pro-inflammatory cytokines play a role in breast cancer in postmenopausal women and senescence cells, as shown in the illustration. (A) There is a correlation between higher expression of B-cell lymphoma 2 (Bcl-2) family proteins and IL-10, and they contribute to the aggressiveness of breast cancer via signal transducer and activator of transcription 3 (STAT3) pathway. The significant activation of IL-10 positive is correlated with mammographic density during breast cancer. Aged patients secrete a large amount of IL-11 and receptor IL-11Rα, which contribute to bone metastasis through the p-STAT3 pathway. (B) Higher levels of the inflammatory marker TNF-α are strongly associated with an increased risk of cancer-related mortality in elderly patients. TNF receptors, such as TNF-related apoptosis-inducing ligand (TRAIL) 1, 2, 3, and 4, play a crucial role in preventing cancer cell apoptosis and progression. However, TRAIL activation of death receptor 4/5 (DR4/5) promotes apoptosis in breast cancer cells but may also induce senescence. Endothelial cells (ECs) down-regulate the expression of TRAIL2, which reduces the apoptosis process in breast cancer. (C1) The breast cancer cell line MDA-MB-231 enhances surface proteoglycan syndecan 1 (SDC1) expression in young and senescent breast fibroblasts via TGF-β in a paracrine manner. On the other hand, exposure to ionizing radiation in early passage human breast stromal fibroblasts can cause premature senescence. This results in the formation of an autocrine TGF-β loop that leads to SDC1 overexpression via the Smad (small mothers against decapentaplegic) pathway. This suggests that ionizing radiation and invasive cancer cells have a synergistic effect leading to the overexpression of SDC1, which is a known poor prognostic factor in breast cancer development. (C2) TGF-β/connective tissue growth factor (CTGF) expression in stromal fibroblasts leads to reactive oxygen species (ROS) production, resulting in the stabilization of hypoxia-inducible factor 1 (HIF1)-transcription factor. HIF1-activation then promotes the induction of autophagy, mitophagy, and glycolysis. Autophagy drives the onset of senescence via the autophagy–senescence transition (AST), resulting in the up-regulation of cyclin-dependent kinase (CDK) inhibitors (p21 and p16 as well as β-galactosidase) (a lysosomal enzyme and marker of senescence). Oxidative stress, autophagy, and senescence may also contribute to CTGF-induced fibrosis and extracellular matrix (ECM) remodeling. The symbol of a red arrow pointing downwards (↓) is used to indicate down-regulation
